Dolichol metabolism

Organism: Plasmodium falciparum 3D7
Source: Malaria Parasite Metabolic Pathways (MPMP)

Category: Biochemistry > Lipid metabolism

Proteins in the map:
- Dolichol kinase: PF3D7_0109850 (phosphatidate cytidylyltransferase, putative)
- dolichyl-diphosphooligosaccharide-protein glycotransferase: PF3D7_0311600 (dolichyl-diphosphooligosaccharide--protein glycosyltransferase subunit ost1, putative)
- dolichyl-phosphate b-D-mannosyltransferase: PF3D7_1141600 (dolichol-phosphate mannosyltransferase)
- Dolichyl-phosphate-mannose-glycolipid a-mannosyltransferase: PF3D7_1341600 (GPI mannosyltransferase 3)
- dolichyl-phosphate-mannose-protein mannosyltransferase, putative: PF3D7_1010700
- Farnesyltransferase: PF3D7_1147400 (protein farnesyltransferase subunit beta)
- Nucleoside-P2 kinase: PF3D7_0605600 (nucleoside diphosphate kinase, putative)
- Nucleoside-P2 kinase: PF3D7_1366500 (nucleoside diphosphate kinase)
- Phosphatase: PF3D7_0805600 (phosphatidic acid phosphatase 2; phospholipid phosphatase pap2)
- Polyprenol reductase: PF3D7_1455900 (polyprenol reductase)
- protein farnesyltransferase subunit beta: PF3D7_1147500
